Target: DHCR24
Organism: Homo sapiens
Identifier: Q15392
Protein name: Delta(24)-sterol reductase

Regulation collected from pathway and interaction resources:
SP1 (Transcription factor Sp1) induces transcription of DHCR24 [SIGNOR, TRRUST, DoRothEA confidence D; PMID 22431021]
SREBF2 (Sterol regulatory element-binding protein 2) induces transcription of DHCR24 [ExTRI, NTNU.Curated; PMID 22809995]
Binding partners, no direction known: TP53 [BioGRID, HPRD; PMID 15577914]

Intercellular roles and location: intracellular, transmembrane, transmembrane predicted